Possible Homo sapiens genes, matched automatically to the figure's text: CD4, ETS2, SMAD3, FOXP3

Caption: VPA promotes the generation of Treg cells. Naïve T lymphocytes that are treated with VPA differentiate into Treg cells due to epigenetic modifications (H4 histone acetylation) that allow the entry of the transcription factors Ets-1, Ets-2, and PU.1 into the promotor region of Foxp3, which induces its transcription and translation. VPA also increases the expression of miRNA-21, miRNA-18c, and miRNA-327, as well as of CD25, which are characteristic of Treg lymphocytes. However, it also induces the exhaustion molecule CTLA-4. Interestingly, VPA-induced Treg cells can block the proliferation of PBMC and T effector lymphocytes. Green arrows indicate the processes, molecules, or mediators in the signaling pathway that are augmented and/or promoted by VPA. Red arrows indicate processes, molecules, or mediators in the signaling pathway that are inhibited by VPA.
Paper: Exploring the Drug Repurposing Versatility of Valproic Acid as a Multifunctional Regulator of Innate and Adaptive Immune Cells. Rodolfo Soria-Castro, et al. J Immunol Res. 2019;2019:9678098. PMC6437734, F12
Pathway figure: VPA promotes the generation of Treg cells
